Relations of Homo sapiens TAF4 in Comparative Toxicogenomics Database, through Pathway Commons
This database curates links between chemicals and genes. Its gene-to-gene pairs are inferred by rule, often only because both genes are linked to the same chemical, so the cited papers may not show a direct effect.

TAF4 has its state changed by OGA.
TAF4 is affected by Aflatoxin B2 alpha [PMID 30157460]; Arsenic [PMID 25304211]; Zinc deficiency [PMID 16979875]; aflatoxin B1 [PMID 30157460]; all-trans-retinoic acid [PMID 33167477]; benzo[a]pyrene diol epoxide I [PMID 19150397, 20382639]; bisphenol A [PMID 31601247]; butanal [PMID 26079696]; cadmium atom [PMID 35301059, 37325564]; caffeine [PMID 35688186]; cisplatin [PMID 27594783]; cyclosporin A [PMID 27989131]; dicrotophos [PMID 28302478]; doxorubicin [PMID 29803840]; enzyme inhibitor [PMID 23301498]; formaldehyde [PMID 20655997]; ivermectin [PMID 32959892]; lead(0) [PMID 28903495]; ozone [PMID 35430440]; pesticide [PMID 30248838]; sodium arsenite [PMID 17879257]; tamoxifen [PMID 15590111]; tunicamycin [PMID 29453283]; valproic acid [PMID 29154799].